Regulon: Mur regulon
Species: Jannaschia sp. CCS1
Database: RegPrecise 3
Biological process: Manganese homeostasis
Effector: Manganese ion, (Mn2+)
Regulator family: FUR
Regulator locus tag: Jann_1799
Regulog: Mur - Rhodobacterales
Regulator type: Transcription factor
Regulation mode: repressor
Size: 4 genes in 1 operons
Method: comparative genomics reconstruction; positions are relative to the first gene's start codon

Regulated operons:
Operon sitA-sitB-sitC-sitD
  Sites: TTTGCAACTCACTCGCAAG at -88 (score 5); CTTGCGAATAAGTCGCATA at -58 (score 4.7)
  sitA (Jann_2080): Manganese ABC transporter, periplasmic-binding protein SitA
  sitB (Jann_2081): Manganese ABC transporter, ATP-binding protein SitB
  sitC (Jann_2082): Manganese ABC transporter, inner membrane permease protein SitC
  sitD (Jann_2083): Manganese ABC transporter, inner membrane permease protein SitD
